Schematic depicting the migration signaling pathway induced by PM2.5 in HBSMCs
PM2.5 promotes human bronchial smooth muscle cell migration via the sonic hedgehog signaling pathway. Xiuqin Ye, et al. Respir Res. 2018;19:37. PMC5833105, Fig. 5

Schematic depicting the migration signaling pathway induced by PM2.5 in HBSMCs. Here, we showed that PM2.5 regulated HBSMC migration by activating the Shh signaling pathway. PM2.5 increases the expression of Shh. Shh binds to Ptch and inhibits the repression of SMO, thereby activating Gli1. Gli1 translocates to the nucleus and activates Snail transcription, triggering HBSMC migration to the epithelium

Candidate Homo sapiens genes, from OCR of the figure and alias matching: GLI1, SNAI1, SMO
